SynGO synapse annotation of Nae1
Organism: Mus musculus
Type: Gene Ontology causal activity model
Rationale: Similar to ubiquitylation, neddylation requires three sequential reaction steps accomplished by the heterodimeric E1-activating enzyme NAE (Nedd8 activating enzyme), the conjugating enzyme Ubc12 and an as yet incompletely characterized set of E3 ligases (PMID:18793140). Figure 2,3: knockdown of Nedd8 and Ubc12, or using NAE inhibitor MLN-4924 (Fig. S2c & PMID:19360080), reduced dendritic spine maturation. Figure 4: Neddylation is active in synapses, as demonstrated by live imaging experiments that quantified the rates of de novo growth and elimination of spines in mature cultured neurons (DIV19) treated for 8 h with vehicle or MLN-4924. Figure 6, 7: molecular characterization of PSD95 (DLG4) neddylation further confirms this process takes place at the postsynapse. Figure 8, S9f: "To avoid the effects of neddylation on developmental stages, we generated Nae1-floxed mice and crossed them with CamKIIα-CreERT2 mice to generate the Nae1-CamKIIα-CreERT2 mouse line (Fig. S9a,b). ... Three to four weeks after tamoxifen administration, Nae1-CamKIIα-CreERT2 mice displayed a severe reduction in spine density and size in both cortical and hippocampal pyramidal neurons (Fig. 8a). The morphological changes were limited to spines, and the general neuron morphology remained unaffected.". Experimental description: Results: "we generated Nae1-floxed mice and crossed them with CamKIIα-CreERT2 mice to generate the Nae1-CamKIIα-CreERT2 mouse line"
Gene products: Nae1

Annotated activities:
1. activity of Nae1 [cell-based assay, confocal microscopy, knockout: PMID 25581363]
   part of: regulation of postsynapse assembly (occurs in glutamatergic synapse (part of hippocampal formation)) [PMID 25581363]